Regulated entity: SOCS3
Type: protein
Organism: Homo sapiens
Identifier: O14543
Protein name: Suppressor of cytokine signaling 3

Curated causal relations that act on it:
1. FLT3 (Receptor-type tyrosine-protein kinase FLT3) increases the expression of SOCS3 by transcriptional regulation (indirect).
  Evidence (PMID 12468433; Mus musculus): We have also found SOCS2 and SOCS3 specifically induced in 32D/Flt3-ITD, both of which are STAT3/5 target genes and known negative regulators of receptor signaling
2. MFGE8 (Lactadherin) increases the expression of SOCS3 by transcriptional regulation (indirect).
  Evidence (PMID 21901532; Homo sapiens): In an attempt to clarify the direct anti-inflammatory role of MFG-E8, we revealed a distinct signaling pathway where MFG-E8 activates suppressor of cytokine signaling (SOCS) 3 gene expression via STAT3 mediated pathway, which in turn served as a negative regulator for LPS induced TLR4 signaling by targeting NF-κB p65 component, thereby attenuating the down-stream signaling for TNF-α production
3. NfKb-p65/p50 (complex: NFKB1, RELA) increases the expression of SOCS3 by transcriptional regulation.
  Evidence (PMID 19643666; Homo sapiens): Expression of SOCS1 and SOCS3 is regulated primarily by activation of STAT1 and STAT3, respectively, although their expression can be mediated through other signaling cascades, including the mitogen activated protein kinase (MAPK) and nuclear factor-kappa B (NF-kappaB) pathways.
4. STAT1 (Signal transducer and activator of transcription 1-alpha/beta) increases the expression of SOCS3 by transcriptional regulation.
  Evidence (PMID 19643666; Homo sapiens): Expression of SOCS1 and SOCS3 is regulated primarily by activation of STAT1 and STAT3, respectively, although their expression can be mediated through other signaling cascades, including the mitogen activated protein kinase (MAPK) and nuclear factor-kappa B (NF-kappaB) pathways.
5. STAT3 (Signal transducer and activator of transcription 3) increases the expression of SOCS3 by transcriptional regulation.
  Evidence (PMID 12565872; Homo sapiens): We also found that the wild type SOCS-3 promoter construct has significantly greater activity in non-small-cell lung cancer cell lines than in normal cells in accordance with STAT3 disregulation in these cells
  Evidence (PMID 11159537; Homo sapiens): STAT3-mediated constitutive expression of SOCS-3 in cutaneous T-cell lymphoma.
6. STAT5A (Signal transducer and activator of transcription 5A) increases the expression of SOCS3 by transcriptional regulation.
  Evidence (PMID 12468433; Mus musculus): We have also found SOCS2 and SOCS3 specifically induced in 32D/Flt3-ITD, both of which are STAT3/5 target genes and known negative regulators of receptor signaling